alpha-hydroxyglutarate
Mus musculus, Comparative Toxicogenomics Database, MeSH C019417

Interactions in context:
- IDH2 protein mutant form results in increased abundance of alpha-hydroxyglutarate (PMID 27469509)
- Triazines inhibits the reaction [IDH2 protein mutant form results in increased abundance of alpha-hydroxyglutarate] (PMID 27469509)
